decaprenylphosphoryl-5-phosphoribose phosphatase
KEGG ortholog K27842
EC: 3.1.3.111
